Complex: CRL3 E3 ubiquitin ligase complex, KLHL24 variant
Organism: Homo sapiens
Complex Portal accession: CPX-8125
Also called: BCR E3 ubiquitin ligase complex, KLHL24 variant; CRL3-KLHL24 complex
Assembly: Heterohexamer

E3 ubiquitin ligase which catalyzes the transfer of ubiquitin from an E2 enzyme to a substrate bound to a substrate receptor by promoting the formation of an isopeptide bond between the Ub carboxy-terminus and specific lysine side chains on the substrate. CRL3-KLHL24 target proteins include the keratin KRT15 (P19012), an intermediate filament which is part of the hair follicle stem cell cytoskeleton network.

Properties: The cullin protein (CUL3) acts as an assembly factor that provides a scaffold for assembly of a RING box-domain protein (RBX1) and a BTB (Bric-a-brac, Tramtrack, and Broad) domain-containing proteins as substrate receptor. The BTB adaptor domain dimerizes and recruits two CUL3 subunits into the CRL3 complex via an 8 amino acid N-terminal extension sequence of CUL3 which enables binding to the 3-box, a two-helix extension of the BTB domain, in a hydrophobic groove centrally located between the BTB and BACK domains of the adaptor. The BTB-containing proteins typically host a second protein-protein interaction domain, so that a single subunit functions as both adaptor and substrate-recognition module.

Gene Ontology: Cul3-RING ubiquitin ligase complex (GO:0031463); ubiquitin protein ligase activity (GO:0061630); proteasome-mediated ubiquitin-dependent protein catabolic process (GO:0043161); ubiquitin binding (GO:0043130)

Components:
- RBX1 (E3 ubiquitin-protein ligase RBX1, UniProt P62877), 2 copies
- CUL3 (Cullin-3, UniProt Q13618), 2 copies
- KLHL24 (Kelch-like protein 24, UniProt Q6TFL4), 2 copies

EC: 2.3.2.32
Reactome: R-HSA-976101
Evidence: biological system reconstruction evidence based on inference from background scientific knowledge used in manual assertion (ECO:0005547)
References: PMID 35580799, PMID 24959344, PMID 29249570, PMID 35066002